SARS-CoV-2 RTC and transcription
COVID-19 Disease Map. Organism: Homo sapiens.

Authors: Falk Schreiber, Universität Konstanz, Germany Helena Borlinghaus, Universität Konstanz, Germany Tobias Czauderna, Monash University, Australia Description: Assembly of the Replication Transcription Complex and Transcription of SARS-CoV-2

Reactions and influences:
- (synthesis) => pp1a [cell] (requires (+)ss gRNA (with ORF1a ORF1b) gene [cell])
- (synthesis) => pp1ab [cell] (requires (+)ss gRNA (with ORF1a ORF1b) gene [cell])
- Nsp9 [cell] + complex (2xNsp8:2xNsp7) [cell] + (+)ss gRNA (with ORF1a ORF1b) gene [cell] + CoV polymerase complex (Nsp14:Nsp10:Nsp12) [cell] => replication transcription complex (complex (2xNsp8:2xNsp7):Nsp9:(+)ss gRNA (with ORF1a ORF1b) gene:CoV polymerase complex (Nsp12:Nsp10:Nsp14)) [double membrane vesicle viral factory]
- pp1a [cell] => Nsp8 [cell] + Nsp7 [cell] + Nsp9 [cell] + Nsp1 [cell] + Nsp2 [cell] + Nsp3 [cell] + Nsp11 [cell] + Nsp6 [cell] + Nsp5 [cell] + Nsp4 [cell] + Nsp10 [cell] (several steps)
- Nsp8 [cell] + Nsp7 [cell] => complex (2xNsp8:2xNsp7) [cell]
- Nsp10 [cell] + Nsp12 [cell] + Nsp14 [cell] => CoV polymerase complex (Nsp14:Nsp10:Nsp12) [cell]
- pp1ab [cell] => Nsp14 [cell] + Nsp13 [cell] + Nsp16 [cell] + Nsp15 [cell] + Nsp12 [cell] (several steps)
- (degraded) + replication transcription complex (complex (2xNsp8:2xNsp7):Nsp9:(+)ss gRNA (with ORF1a ORF1b) gene:CoV polymerase complex (Nsp12:Nsp10:Nsp14)) [double membrane vesicle viral factory] => replication transcription complex ((-)gRNA gene:complex (2xNsp8:2xNsp7):CoV polymerase complex (Nsp12:Nsp14:Nsp10):Nsp9:(+)ss gRNA (with ORF1a ORF1b) gene) [double membrane vesicle viral factory]
- (synthesis) => (+)ss sgmRNA (subunits 2-9) gene [double membrane vesicle viral factory] (requires replication transcription complex (complex (2xNsp8:2xNsp7):Nsp9:(+)ss gRNA (with ORF1a ORF1b) gene:CoV polymerase complex (Nsp12:Nsp10:Nsp14)) [double membrane vesicle viral factory])
- replication transcription complex ((-)gRNA gene:complex (2xNsp8:2xNsp7):CoV polymerase complex (Nsp12:Nsp14:Nsp10):Nsp9:(+)ss gRNA (with ORF1a ORF1b) gene) [double membrane vesicle viral factory] => complex (2xNsp7:2xNsp8) [double membrane vesicle viral factory] + Nsp9 [double membrane vesicle viral factory] + (+)ss gRNA (with ORF1a ORF1b) gene [double membrane vesicle viral factory] + (-)gRNA gene [double membrane vesicle viral factory] + CoV polymerase complex (Nsp10:Nsp12:Nsp14) [double membrane vesicle viral factory]
- (synthesis) => pp1ab [double membrane vesicle viral factory] (requires (+)ss gRNA (with ORF1a ORF1b) gene [double membrane vesicle viral factory])
- (synthesis) => pp1a [double membrane vesicle viral factory] (requires (+)ss gRNA (with ORF1a ORF1b) gene [double membrane vesicle viral factory])
- (synthesis) => structural proteins [double membrane vesicle viral factory] + viral accessory [double membrane vesicle viral factory] (requires (+)ss sgmRNA (subunits 2-9) gene [double membrane vesicle viral factory])